One subsystem of OptFlux repository model iJK849, a genome-scale metabolic model of an organism that the file does not name: 7 reactions.

reaction | equation | compartment | EC | gene rule | PMID
3-isopropylmalate dehydratase | 2ipm <=> H2O + isopm | cytosol | - | - | -
3-isopropylmalate dehydratase | isopm + H2O <=> 3isopm | cytosol | - | - | -
3-isopropylmalate dehydrogenase | 3isopm + NAD+ <=> 2isop2oxs + NADH + H+ | cytosol | - | - | -
spont | 2isop2oxs => met2oxopen | cytosol | - | - | -
Leucine syn | glu + met2oxopen <=> leu + oxoglut | cytosol | - | - | -
Leucine syn | glu + met2oxopen <=> leu + oxoglut | compartment p | - | - | -
Leucine syn | glu + met2oxopen <=> leu + oxoglut | mitochondrion | - | - | -

Subsystem: leucine biosynthesis